Red-Thioredoxin (cpd28060) in ModelSEED biochemistry

formula C10H15N4O4R4S2, charge 1; SMILES *[NH2+]C(CS)C(=O)NC(*)C(=O)NC(*)C(=O)NC(CS)C(*)=O

Synonyms: a reduced thioredoxin

MetaCyc Red-Thioredoxin; BiGG trdrd

Formed in:
- H2O + Deoxy-Ribonucleoside-Triphosphates + Ox-Thioredoxin <=> Red-Thioredoxin + Ribonucleoside-Triphosphates (rxn17147, EC 1.17.4.2)
- H2O + Methanamine + Acetylphosphate + Ox-Thioredoxin <=> Phosphate + H+ + Sarcosine + Red-Thioredoxin (rxn17219, EC 1.21.4.3)
- H2O + Acetylphosphate + (CH3)3N + Ox-Thioredoxin <=> Phosphate + H+ + BET + Red-Thioredoxin (rxn17220, EC 1.21.4.4)
- H2O + Ox-Thioredoxin + Protein-L-methionine <=> Protein-L-methionine-R-S-oxides + Red-Thioredoxin (rxn17270, EC 1.8.4.12)
- H2O + L-Methionine + Ox-Thioredoxin <=> L-Methionine (S)-S-oxide + Red-Thioredoxin (rxn17271, EC 1.8.4.11, 1.8.4.13)
- H2O + L-Methionine + Ox-Thioredoxin <=> L-Methionine (R)-S-oxide + Red-Thioredoxin (rxn17272, EC 1.8.4.14)
- Adenosine 3-5-bisphosphate + H+ + Sulfite + Ox-Thioredoxin <=> 3-phosphoadenylylsulfate + Red-Thioredoxin (rxn17275, EC 1.8.4.8)
- H2O + dADP + Ox-Thioredoxin <=> ADP + Red-Thioredoxin (rxn19077, EC 1.17.4.1)
- H2O + dCDP + Ox-Thioredoxin <=> CDP + Red-Thioredoxin (rxn19277, EC 1.17.4.1)
- H2O + dGDP + Ox-Thioredoxin <=> GDP + Red-Thioredoxin (rxn19771, EC 1.17.4.1)
- H2O + Deoxy-Ribonucleoside-Diphosphates + Ox-Thioredoxin <=> Red-Thioredoxin + Ribonucleoside-Diphosphates (rxn20781, EC 1.17.4.1)
- AMP + H+ + Sulfite + Ox-Thioredoxin <=> APS + Red-Thioredoxin (rxn22316, EC 1.8.4.10)
- NH3 + Acetylphosphate + Ox-Thioredoxin <=> Phosphate + Glycine + Red-Thioredoxin (rxn24309, EC 1.21.4.2)
- H2O + Ox-Thioredoxin + Protein-L-methionine <=> Protein-L-Methionine-S-Oxides + Red-Thioredoxin (rxn25060, EC 1.8.4.11)
- 2 H+ + Ox-Thioredoxin + 2 Reduced-ferredoxins <=> 2 Oxidized-ferredoxins + Red-Thioredoxin (rxn25944, EC 1.8.7.2)
- 2 H+ + 2 e- + Ox-Thioredoxin <=> Red-Thioredoxin (rxn27319)
- H2O + dUDP + Ox-Thioredoxin <=> UDP + Red-Thioredoxin (rxn27415, EC 1.17.4.1)
- Sulfite + Ox-Thioredoxin + PAP <=> 3-phosphoadenylylsulfate + 3 H+ + Red-Thioredoxin (rxn27490, EC 1.8.4.8)
- H2O + dATP + Ox-Thioredoxin <=> ATP + Red-Thioredoxin (rxn39245)
- H2O + dGTP + Ox-Thioredoxin <=> GTP + Red-Thioredoxin (rxn39246)
- H2O + dCTP + Ox-Thioredoxin <=> CTP + Red-Thioredoxin (rxn39247)
- H2O + dUTP + Ox-Thioredoxin <=> UTP + Red-Thioredoxin (rxn39248)
- Donor-H2 + Ox-Thioredoxin <=> Acceptor + Red-Thioredoxin (rxn42568)
- H2O + Ox-Thioredoxin + Protein-L-methionine <=> Red-Thioredoxin + Protein-L-methionine-S-S-oxides (rxn45654, EC 1.8.4.11)
- H2O + Vitamin K1 + Ox-Thioredoxin <=> Vitamin K1 oxide + Red-Thioredoxin (rxn47631, EC 1.17.4.4)
- H2O + NH3 + Acetylphosphate + Ox-Thioredoxin <=> Phosphate + Glycine + H+ + Red-Thioredoxin (rxn47906, EC 1.21.4.2)
- Ox-Thioredoxin + a ResA protein with reduced cysteine residues <=> Red-Thioredoxin + a ResA protein with an internal disulfide bridge (rxn57339)
- Ox-Thioredoxin [inside] + a [reduced DsbD protein] [outside] <=> Red-Thioredoxin [inside] + an [oxidized DsbD protein] [outside] (rxn57347)
Consumed in:
- Arsenate + Red-Thioredoxin <=> Arsenite + Ox-Thioredoxin (rxn21091)
- Prostaglandin H2 + Red-Thioredoxin <=> PGF2a + Ox-Thioredoxin (rxn22405, EC 1.11.1.20)
- H2O2 + Red-Thioredoxin <=> 2 H2O + Ox-Thioredoxin (rxn26026, EC 1.11.1.16)
- Alkyl-Hydro-Peroxides + Red-Thioredoxin <=> H2O + Alcohols + Ox-Thioredoxin (rxn26351, EC 1.11.1.15)
- d-biotin d-sulfoxide + Red-Thioredoxin <=> H2O + BIOT + Ox-Thioredoxin (rxn26376, EC 1.-.-.-)
- H2S2O3 + Red-Thioredoxin <=> H+ + Sulfite + H2S + Ox-Thioredoxin (rxn26395, EC 2.8.1.-)
- NADP + Red-Thioredoxin <=> NADPH + H+ + Ox-Thioredoxin (rxn27318, EC 1.8.1.9)
- t-butyl hydroperoxide + Red-Thioredoxin <=> H2O + n-Butanol + Ox-Thioredoxin (rxn37576, EC 1.11.1.15)
- H+ + Arsenate + Red-Thioredoxin <=> H2O + Arsenite + Ox-Thioredoxin (rxn40605, EC 1.20.4.4)
- C15812 + Red-Thioredoxin <=> H2S + L-Cysteine-Desulfurases + Ox-Thioredoxin (rxn42982)
- D-cystine + Red-Thioredoxin <=> 2 D-Cysteine + Ox-Thioredoxin (rxn44631)
- Cystine + Red-Thioredoxin <=> 2 L-Cysteine + Ox-Thioredoxin (rxn45926)
- Vitamin K1 + Red-Thioredoxin <=> Phytonadiol + Ox-Thioredoxin (rxn46123, EC 1.1.4.-)
- Mercaptopyruvate + Red-Thioredoxin <=> Pyruvate + H+ + H2S + Ox-Thioredoxin (rxn47974, EC 2.8.1.2)
- S-Adenosyl-L-methionine + Red-Thioredoxin + a methylarsenite-[arsenite methyltransferase] <=> S-Adenosyl-homocysteine + Ox-Thioredoxin + a dimethylarsenite-[arsenite methyltransferase] (rxn57498)
- Red-Thioredoxin + prostaglandin H1 <=> Prostaglandin F1alpha + Ox-Thioredoxin (rxn57507)
- peroxiredoxin-(S-hydroxycysteine) + Red-Thioredoxin <=> H2O + L-Cysteine-Desulfurases + Ox-Thioredoxin (rxn57714)
- Red-Thioredoxin + prostaglandin H3 <=> Prostaglandin F3alpha + Ox-Thioredoxin (rxn57783)
- Red-Thioredoxin + a [2-Cys peroxiredoxin] with a disulfide bond <=> Ox-Thioredoxin + a [2-Cys peroxiredoxin] with reduced L-cysteine residues (rxn58056)
- S-Adenosyl-L-methionine + Red-Thioredoxin + a dimethylarsenite-[arsenite methyltransferase] <=> S-Adenosyl-homocysteine + Ox-Thioredoxin + trimethylarsine + an [arsenite methyltransferase] (rxn58063)
- S-Adenosyl-L-methionine + Red-Thioredoxin + an arsenite-[arsenite methyltransferase] <=> S-Adenosyl-homocysteine + Ox-Thioredoxin + a methylarsenite-[arsenite methyltransferase] (rxn58112)
- 3 S-Adenosyl-L-methionine + 3 Red-Thioredoxin + arsenic triglutathione <=> 3 S-Adenosyl-homocysteine + 3 GSH + 3 H+ + 3 Ox-Thioredoxin + trimethylarsine (rxn58276)
- 2 H2O + S-Adenosyl-L-methionine + Red-Thioredoxin + arsenic triglutathione <=> S-Adenosyl-homocysteine + 3 GSH + H+ + Methylarsonite + Ox-Thioredoxin (rxn58292)
- H2O + S-Adenosyl-L-methionine + Red-Thioredoxin + roxarsone (III)-glutathione complex <=> S-Adenosyl-homocysteine + 2 GSH + H+ + Ox-Thioredoxin + methylroxarsone (III) (rxn58320)
- H2O + S-Adenosyl-L-methionine + Red-Thioredoxin + HAPA (III)-glutathione complex <=> S-Adenosyl-homocysteine + 2 GSH + H+ + Ox-Thioredoxin + (3-amino-4-hydroxyphenyl)(methyl)arsinous acid (rxn58348)
- H2O + S-Adenosyl-L-methionine + Red-Thioredoxin + monomethylarsino-diglutathione <=> S-Adenosyl-homocysteine + 2 GSH + H+ + DMAIII + Ox-Thioredoxin (rxn58431)
- H2O + 2 S-Adenosyl-L-methionine + 2 Red-Thioredoxin + arsenic triglutathione <=> 2 S-Adenosyl-homocysteine + 3 GSH + 2 H+ + DMAIII + 2 Ox-Thioredoxin (rxn58444)